Curated chemical-gene interactions, Comparative Toxicogenomics Database
Organism: Mus musculus

The compound results in decreased activity of protein:
- Prkaca (PMID 26032411)

Effects on cell and tissue processes:
- the compound results in increased cardiac muscle cell contraction, in Myocytes, Cardiac, Cells, Cultured (PMID 26032411)

Compound: CCG215022 (MeSH C000602816)
